MNXR184672: reaction in the MetaNetX namespace

Reaction: glycyl-5'-AMP (MNXM18249) + ACP (MNXM740696) = AMP (MNXM728294)
Not balanced or not checked.

The same reaction in each source database:
- ModelSEED rxn42555: ACP + glycyl-AMP = AMP
